gibberellin biosynthetic gene cluster (FunBGCs FBGC00120)

Organism: Fusarium fujikuroi Gfc0801001
Core enzymes: TC (PbcA), PPPS

Genes, in cluster order
- DES (BBF17091.1; 342 aa, -): 2OG-Fe(II)-dependent dioxygenase DES
- P450-4 (BBF17092.1; 525 aa, -): cytochrome P450 monooxygenase P450-4
- P450-1 (BBF17093.1; 526 aa, +): cytochrome P450 monooxygenase P450-1
- P450-2 (BBF17094.1; 481 aa, +): cytochrome P450 monooxygenase P450-2
- GGS2 (BBF17095.1; 393 aa, -): geranylgeranyl pyrophosphate synthase GGPPS
- CPS/KS (BBF17096.1; 952 aa, +): terpene synthase CPS/KS
- P450-3 (BBF17097.1; 527 aa, +): cytochrome P450 monooxygenase P450-3

References: doi:doi.org/10.1111/ppa.13176